Relations of Homo sapiens HMGN2P47 in Comparative Toxicogenomics Database, through Pathway Commons

HMGN2P47 is affected by benzo[a]pyrene [PMID 32234424].